Cobalt (part 2 of 2)
Homo sapiens, Comparative Toxicogenomics Database, MeSH D003035

- [tungsten carbide co-treated with Cobalt] results in increased expression of NOL3 mRNA (PMID 18078969)
- [tungsten carbide co-treated with Cobalt] results in increased expression of NQO1 mRNA (PMID 23052192)
- [tungsten carbide co-treated with Cobalt] results in increased expression of NUPR1 mRNA (PMID 18078969)
- [tungsten carbide binds to Cobalt] which results in decreased expression of OLFM4 mRNA (PMID 20105288)
- [tungsten carbide co-treated with Cobalt] results in increased expression of ORC6 mRNA (PMID 23052192)
- [tungsten carbide co-treated with Cobalt] results in decreased expression of OSBPL6 mRNA (PMID 18078969)
- [tungsten carbide co-treated with Cobalt] results in decreased expression of OSM mRNA (PMID 18078969)
- PARP1 protein modified form binds to Cobalt (PMID 25549802)
- [tungsten carbide binds to Cobalt] which results in increased expression of PDK1 mRNA (PMID 20105288)
- [tungsten carbide co-treated with Cobalt] results in increased expression of PERP mRNA (PMID 18078969)
- [tungsten carbide binds to Cobalt] which results in increased expression of PFKFB4 mRNA (PMID 20105288)
- [tungsten carbide co-treated with Cobalt] results in increased expression of PFKFB4 mRNA (PMID 18078969)
- [tungsten carbide co-treated with Cobalt] results in increased expression of PHLDA3 mRNA (PMID 23052192)
- [tungsten carbide co-treated with Cobalt] results in increased expression of PIR mRNA (PMID 23052192)
- [tungsten carbide co-treated with Cobalt] results in decreased expression of PLA2G7 mRNA (PMID 18078969)
- [tungsten carbide binds to Cobalt] which results in increased expression of PLOD2 mRNA (PMID 20105288)
- TP53 protein affects the reaction [Cobalt results in increased expression of PMAIP1 mRNA] (PMID 24068677)
- Ascorbic Acid inhibits the reaction [Cobalt results in increased expression of POU5F1 protein] (PMID 24497960)
- Cobalt promotes the reaction [SUMO1 protein results in increased expression of POU5F1 protein] (PMID 24497960)
- Cobalt results in increased expression of and results in increased stability of POU5F1 protein (PMID 24497960)
- Cycloheximide promotes the reaction [Cobalt results in increased expression of POU5F1 protein] (PMID 24497960)
- [tungsten carbide binds to Cobalt] which results in increased expression of PPFIA4 mRNA (PMID 20105288)
- [tungsten carbide binds to Cobalt] which results in increased expression of PPP1R3C mRNA (PMID 20105288)
- [tungsten carbide binds to Cobalt] which results in decreased expression of PROS1 mRNA (PMID 20105288)
- [tungsten carbide co-treated with Cobalt] results in decreased expression of PSAT1 mRNA (PMID 18078969)
- [tungsten carbide co-treated with Cobalt] results in increased expression of PSAT1 mRNA (PMID 23052192)
- [tungsten carbide binds to Cobalt] which results in increased expression of PTGS2 mRNA (PMID 20105288)
- [tungsten carbide co-treated with Cobalt] results in decreased expression of PTGS2 mRNA (PMID 18078969)
- [tungsten carbide binds to Cobalt] which results in decreased expression of PTPRZ1 mRNA (PMID 20105288)
- [Asbestos, Serpentine results in increased abundance of [Magnesium co-treated with Chromium co-treated with Nickel co-treated with Cobalt]] which results in increased phosphorylation of RELA protein (PMID 38605572)
- [tungsten carbide co-treated with Cobalt] results in increased expression of RGS3 mRNA (PMID 23052192)
- [tungsten carbide co-treated with Cobalt] results in increased expression of RIMKLA mRNA (PMID 18078969)
- [tungsten carbide co-treated with Cobalt] results in decreased expression of RIPK2 mRNA (PMID 18078969)
- [tungsten carbide co-treated with Cobalt] results in increased expression of RRAD mRNA (PMID 18078969)
- [tungsten carbide co-treated with Cobalt] results in increased expression of RRM2 mRNA (PMID 23052192)
- [tungsten carbide binds to Cobalt] which results in increased expression of RUNX1 mRNA (PMID 20105288)
- [tungsten carbide co-treated with Cobalt] results in decreased expression of S100B mRNA (PMID 18078969)
- [tungsten carbide co-treated with Cobalt] results in decreased expression of S100P mRNA (PMID 18078969)
- [tungsten carbide co-treated with Cobalt] results in decreased expression of SASH1 mRNA (PMID 18078969)
- VTN protein inhibits the reaction [Cobalt results in decreased stability of SERPINE1 protein] (PMID 21280127, 21280128)
- [tungsten carbide co-treated with Cobalt] results in decreased expression of SGK1 mRNA (PMID 18078969)
- [tungsten carbide co-treated with Cobalt] results in decreased expression of SIRT1 mRNA (PMID 18078969)
- Cobalt inhibits the reaction [SLC11A2 protein results in increased transport of Ferrous Compounds] (PMID 22736759)
- SLC11A2 protein results in increased transport of Cobalt (PMID 22736759)
- [tungsten carbide co-treated with Cobalt] results in decreased expression of SLC1A2 mRNA (PMID 18078969)
- [tungsten carbide binds to Cobalt] which results in increased expression of SLC2A14 mRNA (PMID 20105288)
- Cobalt inhibits the reaction [SLC40A1 protein results in increased export of Manganese] (PMID 22178646)
- [tungsten carbide co-treated with Cobalt] results in decreased expression of SMPDL3A mRNA (PMID 18078969)
- [tungsten carbide binds to Cobalt] which results in decreased expression of SOX2 mRNA (PMID 20105288)
- [tungsten carbide co-treated with Cobalt] results in increased expression of SPP1 mRNA (PMID 18078969)
- [tungsten carbide co-treated with Cobalt] results in increased expression of SQSTM1 mRNA (PMID 18078969)
- [tungsten carbide binds to Cobalt] which results in decreased expression of TAF9B mRNA (PMID 20105288)
- Cobalt inhibits the reaction [Lipopolysaccharides results in increased secretion of TGFB1 protein] (PMID 8968517)
- [tungsten carbide co-treated with Cobalt] results in decreased expression of THBD mRNA (PMID 18078969)
- Genistein inhibits the reaction [Cobalt results in increased expression of TIMP1 mRNA] (PMID 15878362)
- [tungsten carbide co-treated with Cobalt] results in decreased expression of TLR2 mRNA (PMID 18078969)
- [tungsten carbide co-treated with Cobalt] results in increased expression of TMEM45A mRNA (PMID 18078969)
- Cobalt results in increased expression of and results in increased secretion of TNF protein (PMID 7864660)
- herbimycin inhibits the reaction [Cobalt results in increased expression of TNF mRNA] (PMID 15878362)
- [tungsten carbide co-treated with Cobalt] results in increased expression of TNF mRNA (PMID 18078969)
- [tungsten carbide co-treated with Cobalt] results in increased expression of TNFAIP3 mRNA (PMID 18078969)
- [tungsten carbide co-treated with Cobalt] results in decreased expression of TNFAIP6 mRNA (PMID 18078969)
- [tungsten carbide co-treated with Cobalt] results in increased expression of TNFRSF10B mRNA (PMID 18078969)
- [tungsten carbide co-treated with Cobalt] results in decreased expression of TNFSF12 mRNA (PMID 18078969)
- Cobalt results in increased expression of and results in increased phosphorylation of TP53 protein (PMID 24068677)
- Cobalt results in increased expression of and results in increased stability of TP53 protein (PMID 23052192)
- [tungsten carbide co-treated with Cobalt] results in increased expression of and results in increased stability of TP53 protein (PMID 23052192)
- [tungsten carbide co-treated with Cobalt] results in increased expression of TRIAP1 mRNA (PMID 18078969)
- [tungsten carbide co-treated with Cobalt] results in increased expression of TSGA10 mRNA (PMID 18078969)
- [Cobalt binds to dipyrido(3,2-a-2',3'-c)phenazine binds to N-(2-hydroxybenzyl)glycine analog] inhibits the reaction [TSHB protein results in increased abundance of Cyclic AMP] (PMID 21072367)
- [Cobalt binds to dipyrido(3,2-a-2',3'-c)phenazine binds to N-(2-hydroxybenzyl)glycine analog] which binds to and affects the localization of and results in increased cleavage of TSHR protein (PMID 21072367)
- TSHR protein results in increased susceptibility to [Cobalt binds to dipyrido(3,2-a-2',3'-c)phenazine binds to N-(2-hydroxybenzyl)glycine analog] (PMID 21072367)
- [tungsten carbide binds to Cobalt] which results in decreased expression of TTLL7 mRNA (PMID 20105288)
- [tungsten carbide co-treated with Cobalt] results in increased expression of TXNRD1 mRNA (PMID 23052192)
- [tungsten carbide co-treated with Cobalt] results in increased expression of UCHL1 mRNA (PMID 23052192)
- [tungsten carbide co-treated with Cobalt] results in increased expression of VASN mRNA (PMID 23052192)
- [tungsten carbide binds to Cobalt] which results in increased expression of VLDLR mRNA (PMID 20105288)
- [tungsten carbide co-treated with Cobalt] results in increased expression of VWCE mRNA (PMID 18078969)
- [tungsten carbide binds to Cobalt] which results in decreased expression of WDR64 mRNA (PMID 20105288)
- [tungsten carbide co-treated with Cobalt] results in increased expression of ZFAND2A mRNA (PMID 23052192)

Effects on cell and tissue processes:
- Cobalt analog results in increased cell death, in MCF-7 Cells (PMID 28024936)
- Cobalt inhibits the reaction [di-2-pyridylketone-4,4-dimethyl-3-thiosemicarbazone results in increased cell death], in MCF-7 Cells (PMID 25130544)
- Cobalt results in increased cell death, in Ovary, Cell Line, Tumor (PMID 26378417)
- Cobalt results in increased cell death, in Neurons, Cell Line, Tumor (PMID 26378417)
- Cobalt inhibits the reaction [3-aminopyridine-2-carboxaldehyde thiosemicarbazone results in decreased cell population proliferation], in HL-60 Cells (PMID 25130544)
- Cobalt inhibits the reaction [di-2-pyridylketone-4,4-dimethyl-3-thiosemicarbazone results in decreased cell population proliferation], in HL-60 Cells (PMID 25130544)
- Cobalt results in decreased cell population proliferation, in Lymphocytes, Cells, Cultured (PMID 25612073)
- [cobalt sulfate results in increased abundance of Cobalt] which results in decreased cellular metabolic process, in A549 Cells (PMID 34468815)
- [cobalt sulfate results in increased abundance of Cobalt] which results in decreased cellular metabolic process, in Lung, Epithelial Cells, Cell Line (PMID 34468815)
- [Environmental Pollutants results in decreased cobalt ion homeostasis] which results in decreased abundance of Cobalt, in Blood (PMID 27592743)
- Cobalt results in decreased demethylase activity, in Neuroglia, Cell Line, Tumor (PMID 32827984)
- Cobalt affects glucose homeostasis, in Plasma (PMID 27623387)
- Acetylcysteine inhibits the reaction [Cobalt analog results in decreased glutathione biosynthetic process], in MCF-7 Cells (PMID 28024936)
- Buthionine Sulfoximine promotes the reaction [Cobalt analog results in decreased glutathione biosynthetic process], in MCF-7 Cells (PMID 28024936)
- Cobalt analog results in decreased glutathione biosynthetic process, in MCF-7 Cells (PMID 28024936)
- Cobalt analog results in increased lipid catabolic process, in MCF-7 Cells (PMID 28024936)
- Cobalt affects metabolic process, in Tooth (PMID 31551411)
- [Adenosine Triphosphate results in increased metal ion transport] which results in increased transport of Cobalt, in Erythrocytes, Cell Membrane (PMID 28721440)
- [Lanthanum results in decreased metal ion transport] which results in decreased uptake of Cobalt, in HEK293 Cells (PMID 28721440)
- [Cobalt binds to Schiff Bases] which results in increased negative regulation of cell population proliferation, in A549 Cells (PMID 34157415)
- [Cobalt binds to Schiff Bases] which results in increased negative regulation of cell population proliferation, in MCF-7 Cells (PMID 34157415)
- Cobalt results in increased negative regulation of cell population proliferation, in Hepatocytes, Cell Line (PMID 32805375)
- [Cobalt binds to Schiff Bases] which results in increased negative regulation of mitochondrial membrane potential, in A549 Cells (PMID 34157415)
- [Cobalt binds to Schiff Bases] which results in increased negative regulation of mitochondrial membrane potential, in MCF-7 Cells (PMID 34157415)
- [[Industrial Waste results in increased abundance of Trace Elements] which results in increased abundance of Cobalt] which results in decreased platelet formation, in Blood Platelets (PMID 34083740)
- [Asbestos, Serpentine results in increased abundance of [Magnesium co-treated with Chromium co-treated with Nickel co-treated with Cobalt]] which results in increased positive regulation of apoptotic process, in THP-1 Cells, Human Umbilical Vein Endothelial Cells (PMID 38605572)
- [Cobalt binds to Schiff Bases] which results in increased positive regulation of apoptotic process, in MCF-7 Cells (PMID 34157415)
- [Cobalt binds to Schiff Bases] which results in increased positive regulation of apoptotic process, in A549 Cells (PMID 34157415)
- [Cobalt co-treated with Chromium co-treated with Molybdenum] results in increased positive regulation of apoptotic process, in Spermatozoa (PMID 24723216)
- 2-(2-amino-3-methoxyphenyl)-4H-1-benzopyran-4-one inhibits the reaction [Cobalt analog results in increased positive regulation of cell death], in Prostate, Cell Line, Tumor (PMID 21501578)
- Acetylcysteine inhibits the reaction [Cobalt analog results in increased positive regulation of cell death], in Prostate, Cell Line, Tumor (PMID 21501578)
- Cobalt analog results in increased positive regulation of cell death, in Prostate, Cell Line, Tumor (PMID 21501578)
- Cobalt analog results in increased positive regulation of cell death, in Monocytes, Cell Line, Tumor (PMID 21501578)
- Cobalt analog results in increased positive regulation of cell death, in Astrocytes, Cell Line, Tumor (PMID 21501578)
- Cobalt analog results in increased positive regulation of cell death, in Neurons, Cell Line, Tumor (PMID 21501578)
- [Cobalt binds to dipyrido(3,2-a-2',3'-c)phenazine binds to N-(2-hydroxybenzyl)glycine analog] which results in increased positive regulation of cell death, in HEK293 Cells (PMID 21072367)
- [Cobalt binds to dipyrido(3,2-a-2',3'-c)phenazine binds to N-(2-hydroxybenzyl)glycine analog] which results in increased positive regulation of cell death, in HeLa Cells (PMID 21072367)
- Cobalt results in increased positive regulation of cell death, in T-Lymphocytes, Cells, Cultured (PMID 21968949)
- [Isoniazid analog binds to Cobalt] which results in increased positive regulation of cell death, in HeLa Cells (PMID 22354161)
- [Isoniazid analog binds to Cobalt] which results in increased positive regulation of cell death, in Hep G2 Cells (PMID 22354161)
- [Isoniazid analog binds to Cobalt] which results in increased positive regulation of cell death, in Larynx, Epithelial Cells, Cell Line, Tumor (PMID 22354161)
- [Isoniazid analog binds to Cobalt] which results in increased positive regulation of cell death, in Skin, Epithelial Cells, Cell Line, Tumor (PMID 22354161)
- pyrazolanthrone inhibits the reaction [Cobalt analog results in increased positive regulation of cell death], in Prostate, Cell Line, Tumor (PMID 21501578)
- TSHR protein promotes the reaction [[Cobalt binds to dipyrido(3,2-a-2',3'-c)phenazine binds to N-(2-hydroxybenzyl)glycine analog] which results in increased positive regulation of cell death], in HEK293 Cells (PMID 21072367)
- Cobalt results in increased positive regulation of cytolysis, in Hepatocytes, Cell Line (PMID 32805375)
- NLRP3 protein promotes the reaction [Cobalt results in increased positive regulation of cytolysis], in Hepatocytes, Cell Line (PMID 32805375)
- Cobalt results in increased positive regulation of dendritic cell chemotaxis, in Skin (PMID 24768652)
- Cobalt results in decreased positive regulation of glutathione peroxidase activity, in T-Lymphocytes, Cells, Cultured (PMID 21968949)
- [Asbestos, Serpentine results in increased abundance of [Magnesium co-treated with Chromium co-treated with Nickel co-treated with Cobalt]] which results in increased positive regulation of reactive oxygen species biosynthetic process, in THP-1 Cells, Human Umbilical Vein Endothelial Cells (PMID 38605572)
- [Cobalt binds to Schiff Bases] which results in increased positive regulation of reactive oxygen species biosynthetic process, in MCF-7 Cells (PMID 34157415)
- [Cobalt binds to Schiff Bases] which results in increased positive regulation of reactive oxygen species biosynthetic process, in A549 Cells (PMID 34157415)
- Cobalt results in increased positive regulation of reactive oxygen species biosynthetic process, in Hepatocytes, Cell Line (PMID 32805375)
- Cobalt results in decreased positive regulation of superoxide dismutase activity, in T-Lymphocytes, Cells, Cultured (PMID 21968949)
- [Elements results in increased abundance of Cobalt] which results in increased positive regulation of tumor necrosis factor production, in Serum (PMID 31652851)
- Cobalt analog results in increased reactive oxygen species biosynthetic process, in MCF-7 Cells (PMID 28024936)
- [cobalt sulfate results in increased abundance of Cobalt] which affects reactive oxygen species metabolic process, in A549 Cells (PMID 34468815)
- [cobalt sulfate results in increased abundance of Cobalt] which affects reactive oxygen species metabolic process, in Lung, Epithelial Cells, Cell Line (PMID 34468815)
- [[cobalt sulfate results in increased abundance of Cobalt] which affects reactive oxygen species metabolic process] which results in increased abundance of Reactive Oxygen Species, in A549 Cells (PMID 34468815)
- [[cobalt sulfate results in increased abundance of Cobalt] which affects reactive oxygen species metabolic process] which results in increased abundance of Reactive Oxygen Species, in Lung, Epithelial Cells, Cell Line (PMID 34468815)
- Cobalt analog affects regulation of mitochondrial membrane potential, in MCF-7 Cells (PMID 28024936)
- TNF gene SNP affects the reaction [[Elements results in increased abundance of Cobalt] which affects regulation of tumor necrosis factor production], in Serum (PMID 31652851)
- Cobalt results in increased response to oxidative stress, in Urine (PMID 33467519)
- Cobalt affects RNA methylation, in Neuroglia, Cell Line, Tumor (PMID 32827984)
- [Cobalt affects RNA methylation] which affects the methylation of Adenosine, in Neuroglia, Cell Line, Tumor (PMID 32827984)
